Relations of Homo sapiens NDUFS1 in Recon X, through Pathway Commons
Pathway Commons derived these pairs by rule from the database's reactions. Any PMIDs belong to those reactions, and may not test the pair.

NDUFS1 catalyses a step that follows the step catalysed by ABAT [PMID 2925663, 7721088, 8155713, 8269919, 8786138, 9417993 and 1 more]; ALDH1B1 [PMID 7180843, 10453733, 11047755, 19185523, 19185524]; ALDH2 [PMID 7180843, 10453733, 11047755, 19185523, 19185524]; ALDH3A2 [PMID 7180843, 10453733, 11047755, 19185523, 19185524]; ALDH7A1 [PMID 7180843, 10453733, 11047755, 19185523, 19185524]; ALDH9A1 [PMID 7180843, 10453733, 11047755, 19185523, 19185524]; CFAP410 [PMID 340460, 2115809, 2923620, 3338458, 7180843, 8401296 and 8 more]; COQ3 [PMID 1965190, 7180843, 7380842, 10777520, 11051212, 19185523 and 1 more]; ENTPD1 [PMID 3081514, 7180843, 19185523, 19185524]; ENTPD3 [PMID 3081514, 7180843, 19185523, 19185524]; ENTPD8 [PMID 3081514, 7180843, 19185523, 19185524]; LEFTY1 [PMID 3597357, 7180843, 9214289, 19185523, 19185524]; MARK1 [PMID 340460, 2115809, 2923620, 3338458, 7180843, 8401296 and 8 more]; PFKL [PMID 340460, 2115809, 2923620, 3338458, 7180843, 8401296 and 8 more]; PFKM [PMID 340460, 2115809, 2923620, 3338458, 7180843, 8401296 and 8 more]; PFKP [PMID 340460, 2115809, 2923620, 3338458, 7180843, 8401296 and 8 more]; PYCR1 [PMID 3597357, 7180843, 9214289, 19185523, 19185524]; PYCR2 [PMID 3597357, 7180843, 9214289, 19185523, 19185524]; PYCR3 [PMID 3597357, 7180843, 9214289, 19185523, 19185524]; VNN1 [PMID 7180843, 10453733, 11047755, 19185523, 19185524]; VNN2 [PMID 7180843, 10453733, 11047755, 19185523, 19185524]; VNN3P [PMID 7180843, 10453733, 11047755, 19185523, 19185524].
NDUFS1 catalyses a step that precedes the step catalysed by ABAT [PMID 2925663, 7721088, 8155713, 8269919, 8786138, 9417993 and 1 more]; ALDH1B1 [PMID 7180843, 10453733, 11047755, 19185523, 19185524]; ALDH2 [PMID 7180843, 10453733, 11047755, 19185523, 19185524]; ALDH3A2 [PMID 7180843, 10453733, 11047755, 19185523, 19185524]; ALDH7A1 [PMID 7180843, 10453733, 11047755, 19185523, 19185524]; ALDH9A1 [PMID 7180843, 10453733, 11047755, 19185523, 19185524]; CFAP410 [PMID 340460, 2115809, 2923620, 3338458, 7180843, 8401296 and 8 more]; ENTPD1 [PMID 3081514, 7180843, 19185523, 19185524]; ENTPD3 [PMID 3081514, 7180843, 19185523, 19185524]; ENTPD8 [PMID 3081514, 7180843, 19185523, 19185524]; LEFTY1 [PMID 3597357, 7180843, 9214289, 19185523, 19185524]; MARK1 [PMID 340460, 2115809, 2923620, 3338458, 7180843, 8401296 and 8 more]; PFKL [PMID 340460, 2115809, 2923620, 3338458, 7180843, 8401296 and 8 more]; PFKM [PMID 340460, 2115809, 2923620, 3338458, 7180843, 8401296 and 8 more]; PFKP [PMID 340460, 2115809, 2923620, 3338458, 7180843, 8401296 and 8 more]; PYCR1 [PMID 3597357, 7180843, 9214289, 19185523, 19185524]; PYCR2 [PMID 3597357, 7180843, 9214289, 19185523, 19185524]; PYCR3 [PMID 3597357, 7180843, 9214289, 19185523, 19185524]; VNN1 [PMID 7180843, 10453733, 11047755, 19185523, 19185524]; VNN2 [PMID 7180843, 10453733, 11047755, 19185523, 19185524]; VNN3P [PMID 7180843, 10453733, 11047755, 19185523, 19185524].
NDUFS1 controls consumption of 4-Aminobutanoate [PMID 2925663, 8155713, 8269919, 8786138, 9417993]; 4-ammoniobutanal [PMID 2925663, 8155713, 8269919, 8786138, 9417993]; coenzyme Q10 [PMID 7180843, 9878551, 11695836, 12231006, 12837546, 14741580 and 5 more].
NDUFS1 controls production of 4-Aminobutanoate [PMID 2925663, 8155713, 8269919, 8786138, 9417993]; 4-ammoniobutanal [PMID 2925663, 8155713, 8269919, 8786138, 9417993]; ubiquinol-10 [PMID 7180843, 19185523, 19185524].
NDUFS1 is in a complex with NDUFA1 [PMID 12611891, 14681455, 16756485, 16828051, 24344204, 30030361]; NDUFA10 [PMID 12611891, 14681455, 16756485, 16828051, 17438127, 24344204 and 1 more]; NDUFA11 [PMID 12611891, 14681455, 15317750, 16756485, 16828051, 24344204 and 1 more]; NDUFA12 [PMID 12611891, 14681455, 15317750, 16756485, 16828051, 24344204 and 1 more]; NDUFA13 [PMID 12611891, 14681455, 15317750, 16756485, 16828051, 24344204 and 1 more]; NDUFA2 [PMID 12611891, 14681455, 15317750, 16756485, 16828051, 24344204 and 1 more]; NDUFA3 [PMID 12611891, 14681455, 16756485, 16828051, 24344204, 30030361]; NDUFA4 [PMID 12611891]; NDUFA5 [PMID 12611891, 14681455, 15317750, 16756485, 16828051, 24344204 and 1 more]; NDUFA6 [PMID 12611891, 14681455, 16756485, 16828051, 24344204, 30030361]; NDUFA7 [PMID 12611891, 14681455, 15317750, 16756485, 16828051, 24344204 and 1 more]; NDUFA8 [PMID 12611891, 14681455, 16756485, 16828051, 24344204, 30030361]; NDUFA9 [PMID 12611891, 14681455, 16756485, 16828051, 17438127, 24344204 and 1 more]; NDUFAB1 [PMID 12611891, 14681455, 16756485, 16828051, 24344204, 30030361]; NDUFB1 [PMID 12611891, 14681455, 16756485, 16828051, 24344204, 30030361]; NDUFB10 [PMID 12611891, 14681455, 16756485, 16828051, 24344204, 30030361]; NDUFB2 [PMID 12611891, 14681455, 16756485, 16828051, 24344204, 30030361]; NDUFB3 [PMID 12611891, 14681455, 16756485, 16828051, 24344204, 30030361]; NDUFB4 [PMID 12611891, 14681455, 16756485, 16828051, 24344204, 30030361]; NDUFB5 [PMID 12611891, 14681455, 16756485, 16828051, 24344204, 30030361]; NDUFB6 [PMID 12611891, 14681455, 16756485, 16828051, 24344204, 30030361]; NDUFB7 [PMID 12611891, 14681455, 16756485, 16828051, 24344204, 30030361]; NDUFB8 [PMID 12611891, 14681455, 16756485, 16828051, 17438127, 24344204 and 1 more]; NDUFB9 [PMID 12611891, 14681455, 16756485, 16828051, 24344204, 30030361]; NDUFC1 [PMID 12611891, 14681455, 16756485, 16828051, 24344204, 30030361].
NDUFS1 is in a complex with NDUFC2 [PMID 12611891, 14681455, 16756485, 16828051, 24344204, 30030361]; NDUFS2 [PMID 12611891, 14681455, 15317750, 16756485, 16828051, 17438127 and 2 more]; NDUFS3 [PMID 12611891, 14681455, 15317750, 16756485, 16828051, 24344204 and 1 more]; NDUFS4 [PMID 12611891, 14681455, 15317750, 16756485, 16828051, 17438127 and 2 more]; NDUFS5 [PMID 12611891, 14681455, 16756485, 16828051, 24344204, 30030361]; NDUFS6 [PMID 12611891, 14681455, 15317750, 16756485, 16828051, 17438127 and 2 more]; NDUFS7 [PMID 12611891, 14681455, 15317750, 16756485, 16828051, 17438127 and 2 more]; NDUFS8 [PMID 12611891, 14681455, 15317750, 16756485, 16828051, 24344204 and 1 more]; NDUFV1 [PMID 12611891, 14681455, 15317750, 16756485, 16828051, 17438127 and 2 more]; NDUFV2 [PMID 12611891, 14681455, 15317750, 16756485, 16828051, 17438127 and 2 more]; NDUFV3 [PMID 12611891, 14681455, 15317750, 16756485, 16828051, 17438127 and 2 more]; TUSC3.